aflatrem biosynthesis

Organisms with evidence: Aspergillus flavus
Source: MetaCyc
The source copy stores no step order; order and directions below are inferred from shared metabolites.

Identifier: PWY-7540
Pathway class: Toxin Biosynthesis
Expected taxonomic range: Aspergillus
Key reactions: aflatrem synthase

Reaction steps:
1. 13-desoxypaxilline + a reduced [NADPH-hemoprotein reductase] + oxygen => paspalicine + an oxidized [NADPH-hemoprotein reductase] + 2 H2O (EC 1.14.19.-; RXN-15737)
   enzyme: paspalicine synthase [Aspergillus flavus], encoded by atmQ (A9JPE2)
2. paspalicine + oxygen + a reduced [NADPH-hemoprotein reductase] => paspalinine + an oxidized [NADPH-hemoprotein reductase] + H2O (EC 1.14.14.-; RXN-15738)
   enzyme: paspalinine synthase [Aspergillus flavus], encoded by atmQ (A9JPE2)
3. prenyl diphosphate + paspalinine => aflatrem + diphosphate (EC 2.5.1.-; RXN-15739)
   enzyme: aflatrem synthase [Aspergillus flavus], encoded by atmD (S6CD01)

Genes (2): atmQ, atmD
